Organism: Shewanella pealeana (strain ATCC 700345 / ANG-SQ1)

Member: Formate--tetrahydrofolate ligase, gene fhs (Spea_3720), UniProt A8H8Z4, EC 6.3.4.3
  (6S)-5,6,7,8-tetrahydrofolate + formate + ATP = (6R)-10-formyltetrahydrofolate + ADP + phosphate [RHEA:20221]
  Evidence for the pathway: by sequence model
Member: Bifunctional protein FolD, gene folD (Spea_2683), UniProt A8H616, EC 1.5.1.5, 3.5.4.9
  (6R)-5,10-methylene-5,6,7,8-tetrahydrofolate + NADP(+) = (6R)-5,10-methenyltetrahydrofolate + NADPH [RHEA:22812]
  (6R)-5,10-methenyltetrahydrofolate + H2O = (6R)-10-formyltetrahydrofolate + H(+) [RHEA:23700]
  Function: Catalyzes the oxidation of 5,10-methylenetetrahydrofolate to 5,10-methenyltetrahydrofolate and then the hydrolysis of 5,10-methenyltetrahydrofolate to 10-formyltetrahydrofolate.
  Evidence for the pathway: by sequence model
Member: Serine hydroxymethyltransferase, gene glyA (Spea_1160), UniProt A8H1Q0, EC 2.1.2.1
  (6R)-5,10-methylene-5,6,7,8-tetrahydrofolate + glycine + H2O = (6S)-5,6,7,8-tetrahydrofolate + L-serine [RHEA:15481]
  Cofactors: pyridoxal 5'-phosphate
  Location: Cytoplasm
  Function: Catalyzes the reversible interconversion of serine and glycine with tetrahydrofolate (THF) serving as the one-carbon carrier. This reaction serves as the major source of one-carbon groups required for the biosynthesis of purines, thymidylate, methionine, and other important biomolecules. Also exhibits THF-independent aldolase activity toward beta-hydroxyamino acids, producing glycine and aldehydes, via a retro-aldol mechanism.
  Evidence for the pathway: by sequence model

Pathway: tetrahydrofolate interconversion (one-carbon metabolism) in Shewanella pealeana (strain ATCC 700345 / ANG-SQ1).
